Pathway figure: Genetic and immunologic evaluation of children with inborn errors of immunity and severe or critical COVID-19
Paper: Genetic and immunologic evaluation of children with inborn errors of immunity and severe or critical COVID-19. Hassan Abolhassani, et al. J Allergy Clin Immunol. 2022 Sep 13 ;150(5):1059-1073. PMC9472457, F2
Candidate Homo sapiens genes, from OCR of the figure and alias matching: TMPRSS2, TREX1, DNASE2, CGAS, AN, MAVS, TLR4, MYD88, TLR8, TLR7, TLR3, IRF3, TBK1, IRF7, IRF2BPL, IFNA21, NOD2, NLRP7, NLRP3, IFNG, IRF9

Caption: Extended SARS-CoV-2–related pathway analysis for evaluation of the impact of complete inheritance pattern (purple) and potential modifying gene defects (red) within the IFN pathway, IL-1/inflammasome activation, NF-κB activation, and autoinflammatory response pathways in a schematic presentation of the epithelial cell of lung alveoli or innate immune cells. Asterisk indicates one IEI patient. Hem, Hemizygous; het, heterozygous variants; hom, homozygous variants. Details of mutations are shown in and and .
